Organism: Homo sapiens

Steps, following the curated links (steps without a link are placed after those that make their inputs):

Step 1. MECP2 binds MET gene promoter
MECP2 binds the promoter of the MET gene, encoding receptor tyrosine kinase MET. The MECP2 binding site in the MET promoter contains the SNV sequence whose rs1858830 C 'low activity' allele is associated with an increased risk for autism spectrum disorders (ASD) (Plummer et al. 2013).
Equation: MECP2 + MET gene → MECP2:MET gene
Compartment: nucleoplasm
Where:
  MECP2 = any of MECP2A, MECP2B
  MECP2:MET gene = complex of MECP2, MET gene
References, PMID: 24150225
Next: step 2

Step 2. MET gene transcription is stimulated by MECP2
MECP2 directly stimulates transcription of the MET gene, encoding MET receptor tyrosine kinase. MET promoter SNV rs1858830 C 'low activity' allele is associated with low expression of MET in autism spectrum disorders (ASD). Although this MET promoter SNV overlaps with the MECP2 binding site, presence of the low activity allele does not inhibit MECP2-mediated stimulation of MET transcription. Mutant MECP2 proteins associated with Rett syndrome show reduced transactivation of the MET gene. MET expression is significantly decreased in the temporal cortex of female Rett patients (Plummer et al. 2013).
Equation: MET gene [nucleoplasm] → MET [plasma membrane]
Activated by: MECP2:MET gene [nucleoplasm] (active unit: MECP2)
References, PMID: 24150225

Step 3. MECP2 binds GPRIN1 gene promoter
Based on studies in mice, MECP2 binds the promoter region of the GPRIN1 gene, encoding G protein-regulated inducer of neurite outgrowth 1 (Chahrour et al. 2008).
Equation: GRIN1 gene (GPRIN1) + MECP2 → MECP2:GPRIN1 gene
Compartment: nucleoplasm
Where:
  MECP2:GPRIN1 gene = complex of GRIN1 gene (GPRIN1), MECP2
References, PMID: 18511691
Next: step 4

Step 4. GPRIN1 gene expression is stimulated by MECP2
Based on studies in mice, MECP2 directly stimulates transcription of the GPRIN1 gene, encoding G protein-regulated inducer of neurite outgrowth 1 (Chahrour et al. 2008).
Equation: GRIN1 gene (GPRIN1) [nucleoplasm] → GPRIN1 [plasma membrane]
Activated by: MECP2:GPRIN1 gene [nucleoplasm] (active unit: MECP2)
References, PMID: 18511691

Step 5. MECP2 binds the TRPC3 gene
MECP2 binds to the TRPC3 gene, a couple of kilobases upstream of the transcription start site (Li et al. 2012).
Equation: MECP2 + TRPC3 gene → MECP2:TRPC3 gene
Compartment: nucleoplasm
Where:
  MECP2:TRPC3 gene = complex of MECP2, TRPC3 gene
References, PMID: 23027959
Next: step 6

Step 6. TRPC3 gene transcription is stimulated by MECP2
Binding of MECP2 to the TRPC3 gene stimulates transcription of TRPC3, which encodes a BDNF-responsive transient receptor potential canonical channel (Li et al. 2012).
Equation: TRPC3 gene [nucleoplasm] → TRPC3(1-848) [plasma membrane]
Activated by: MECP2:TRPC3 gene [nucleoplasm] (active unit: MECP2)
References, PMID: 23027959

Step 7. MECP2 binds OPRK1 gene promoter
Based on studies in mice, MECP2 binds the promoter region of the OPRK1 gene, encoding G-protein coupled kappa-type opioid receptor (Chahrour et al. 2008).
Equation: MECP2 + OPRK1 gene → MECP2:OPRK1 gene
Compartment: nucleoplasm
Where:
  MECP2:OPRK1 gene = complex of MECP2, OPRK1 gene
References, PMID: 18511691
Next: step 8

Step 8. OPRK1 gene expression is stimulated by MECP2
Based on studies in mice, MECP2 stimulates transcription of the OPRK1 gene, encoding G-coupled kappa-type opioid receptor (Chahrour et al. 2008).
Equation: OPRK1 gene [nucleoplasm] → OPRK1 [plasma membrane]
Activated by: MECP2:OPRK1 gene [nucleoplasm] (active unit: MECP2)
References, PMID: 18511691

Step 9. MECP2 binds GRIN2B gene promoter
Based on study in rats, MECP2 binds to methylated GRIN2B (NR2B) gene promoter, encoding glutamate (NMDA) receptor subunit epsilon-2. Methylation of the GRIN2B promoter and the subsequent MECP2 binding is promoted by increased neuronal activity and suppressed by low neuronal activity (Lee et al. 2008).
Equation: NR2B gene (GRIN2B) + MECP2 → MECP2:GRIN2B gene
Compartment: nucleoplasm
Where:
  MECP2:GRIN2B gene = complex of NR2B gene (GRIN2B), MECP2
References, PMID: 18952054
Next: step 10

Step 10. GRIN2B gene expression is inhibited by MECP2
Based on the study in rats, transcription of the GRIN2B (NR2B) gene, encoding glutamate (NMDA) receptor subunit epsilon-2, is inhibited by promoter methylation and subsequent MECP2 binding. GRIN2B promoter methylation and MECP2 binding are stimulated by neuronal activity. Suppression of neuronal activity leads to demethylation of the GRIN2B promoter and increased GRIN2B transcription (Lee et al. 2008).
Equation: NR2B gene (GRIN2B) [nucleoplasm] → GRIN2B [plasma membrane]
Inhibited by: MECP2:GRIN2B gene [nucleoplasm] (active unit: MECP2)
References, PMID: 18952054

Step 11. MECP2 binds the PTPN4 gene promoter
MECP2 binds to the promoter of the PTPN4 gene, encoding protein tyrosine phosphatase, non-receptor type 4, also known as MEG, PTPase-MEG1 or PTPMEG (Wiliamson et al. 2015).
Equation: MECP2 + PTPN4 gene → MECP2:PTPN4 gene
Compartment: nucleoplasm
Where:
  MECP2:PTPN4 gene = complex of MECP2, PTPN4 gene
References, PMID: 25424712
Next: step 12

Step 12. PTPN4 gene expression is stimulated by MECP2
Binding of MECP2 to the PTPN4 gene promoter stimulates PTPN4 transcription. PTPN4 gene encodes a protein tyrosine phosphatase, non-receptor type, also known as MEG, PTPase-MEG1 or PTPMEG. Expression of Ptpn4 is reduced in Mecp2 null mice used as a Rett syndrome model. A hemizygous PTPN4 gene deletion was found in twins with a Rett-like phenotype (Williamson et al. 2015).
Equation: PTPN4 gene [nucleoplasm] → PTPN4 [cytosol]
Activated by: MECP2:PTPN4 gene [nucleoplasm] (active unit: MECP2)
References, PMID: 25424712

Step 13. MECP2:SIN3A complex binds OPRM1 gene promoter
Based on studies in mice, MECP2 binds to the promoter of the OPRM1 gene, encoding Mu-type opioid receptor (Hwang et al. 2008, Hwang et al. 2010, Vucetic et al. 2011, Samaco et al. 2012). MECP2 binds to the OPRM1 promoter together with the SIN3A co-repressor complex, and MECP2 binding correlates with hypermethylation of the promoter region of OPRM1 (Hwang et al. 2009, Hwang et al. 2010).
Equation: MECP2:SIN3A:HDAC1:HDAC2 + OPRM1 gene → MECP2:SIN3A:HDAC1:HDAC1:OPRM1 gene
Compartment: nucleoplasm
Where:
  MECP2:SIN3A:HDAC1:HDAC2 = complex of MECP2, SIN3A:HDAC1:HDAC2
  SIN3A:HDAC1:HDAC2 = complex of SIN3A, HDAC1:HDAC2
  HDAC1:HDAC2 = complex of HDAC2, HDAC1
  MECP2:SIN3A:HDAC1:HDAC1:OPRM1 gene = complex of MECP2:SIN3A:HDAC1:HDAC2, OPRM1 gene
References, PMID: 20385708, 22231481, 19602036, 21326195

Step 14. OPRM1 gene expression is repressed by MECP2
Based on studies in mice, association of MECP2 with the hypermethylated OPRM1 gene promoter, encoding Mu-type opioid receptor (MOR), correlates with transcriptional repression of OPRM1 in the cerebellum. MECP2-mediated transcriptional repression of OPRM1 may be relieved by interaction of MECP2 with SMARCA4 (BRG1), a component of the chromatin remodeling SWI/SNF complex (Hwang et al. 2009). MECP2-mediated repression of OPRM1 involves the SIN3A co-repressor complex (Hwang et al. 2010). In the mouse model of MECP2 duplication syndrome, OPRM1 transcription in the amygdala and hippocampus is increased compared to wild-type mice (Samaco et al. 2012).
Equation: OPRM1 gene [nucleoplasm] → OPRM1 [plasma membrane]
Inhibited by: MECP2:SIN3A:HDAC1:HDAC1:OPRM1 gene [nucleoplasm] (active unit: MECP2:SIN3A:HDAC1:HDAC2)
References, PMID: 20385708, 22231481, 19602036

Step 15. MECP2 binds the GRIN2A gene promoter
Based on studies in mice, MECP2 binds to the promoter of the GRIN2A gene, encoding NMDA receptor 2A (Durand et al. 2012).
Equation: MECP2 + NR2A gene (GRIN2A) → MECP2:GRIN2A gene
Compartment: nucleoplasm
Where:
  MECP2:GRIN2A gene = complex of MECP2, NR2A gene (GRIN2A)
References, PMID: 23259945
Next: step 16

Step 16. GRIN2A gene expression is stimulated by MECP2
Based on studies in mice, MECP2 stimulates transcription of the GRIN2A gene, encoding NMDA receptor 2A (Durand et al. 2012).
Equation: NR2A gene (GRIN2A) [nucleoplasm] → GRIN2A [plasma membrane]
Activated by: MECP2:GRIN2A gene [nucleoplasm] (active unit: MECP2)
References, PMID: 23259945

Step 17. MECP2 binds NOTCH1 gene promoter
Based on studies in mice, MECP2 binds the promoter of the NOTCH1 gene. Binding of MECP2 to the NOTCH1 gene promoter is inhibited by AURKB-mediated phosphorylation of MECP2 at serine residue S423 (Li et al. 2014).
Equation: MECP2 + NOTCH1 gene → MECP2:NOTCH1 gene
Compartment: nucleoplasm
Where:
  MECP2:NOTCH1 gene = complex of MECP2, NOTCH1 gene
References, PMID: 25420914
Next: step 18

Step 18. NOTCH1 gene expression is inhibited by MECP2
Based on studies in mice, increased MECP2 occupancy of the NOTCH1 gene promoter, correlates with decreased transcription of NOTCH1. MECP2 therefore inhibits NOTCH1 transcription. Increased occupancy of the NOTCH1 promoter by MECP2 also results in decreased expression of NOTCH targets HES3 and HES5 (Li et al. 2014).
Equation: NOTCH1 gene [nucleoplasm] → NOTCH1 mRNA [cytosol]
Inhibited by: MECP2:NOTCH1 gene [nucleoplasm] (active unit: MECP2)
References, PMID: 25420914

Step 19. MECP2:SIN3A complex binds GRIA2 gene promoter
Based on studies in rat neurons, neuronal activity induces binding of the MECP2, in complex with SIN3A and HDAC1, to the promoter of the GRIA2 (GLUR2) gene, encoding glutamate receptor 2. Prior phosphorylation of MECP2 on serine residue S423 (corresponding to mouse and rat S421), triggered by neuronal activity, may be required (Qiu et al. 2012).
Equation: GRIA2 gene + MECP2:SIN3A:HDAC1:HDAC2 → MECP2:SIN3A:HDAC1:HDAC2:GRIA2 gene
Compartment: nucleoplasm
Where:
  MECP2:SIN3A:HDAC1:HDAC2:GRIA2 gene = complex of GRIA2 gene, MECP2:SIN3A:HDAC1:HDAC2
References, PMID: 22262897
Next: step 20

Step 20. GRIA2 gene expression is inhibited by MECP2:SIN3A complex
Based on studies in rat, transcription of the GRIA2 (GLUR2) gene, encoding glutamate receptor 2, is inhibited by binding of the MECP2:SIN3A:HDAC1 complex to the GRIA2 gene promoter. MECP2-mediated regulation of GRIA2 expression is involved in synaptic scaling (Qiu et al. 2012).
Equation: GRIA2 gene [nucleoplasm] → GRIA2 [plasma membrane]
Inhibited by: MECP2:SIN3A:HDAC1:HDAC2:GRIA2 gene [nucleoplasm] (active unit: MECP2:SIN3A:HDAC1:HDAC2)
References, PMID: 22262897

Step 21. MECP2 binds PTPN1 gene promoter
Based on studies in mice, MECP2 binds the promoter region of the PTPN1 (PTP1B) gene, encoding Tyrosine-protein phosphatase non-receptor type 1 (Krishnan et al. 2015).
Equation: MECP2 + PTPN1 gene → MECP2:PTPN1 gene
Compartment: nucleoplasm
Where:
  MECP2:PTPN1 gene = complex of MECP2, PTPN1 gene
References, PMID: 26214522
Next: step 22

Step 22. PTPN1 gene expression is inhibited by MECP2
MECP2 directly represses PTPN1 (PTP1B) gene transcription in both human and mouse cells (Krishnan et al. 2015). PTPN1 can dephosphorylated BDNF receptor TRKB, which negatively regulates BDNF signaling. Increased PTPN1 level, which is a consequence of the loss of function of MECP2, interferes with BDNF signaling (Krishnan et al. 2015).
Equation: PTPN1 gene [nucleoplasm] → PTPN1 [cytosol]
Inhibited by: MECP2:PTPN1 gene [nucleoplasm] (active unit: MECP2)
References, PMID: 26214522

Step 23. MECP2:CREB1 complex binds SLC2A3 gene
Based on studies in mice, the complex of MECP2 and CREB1 binds to a hypermethylated CpG island in the 5' flanking region of the SLC2A3 (GLUT3) gene, encoding solute carrier family 2, facilitated glucose transporter member 3 (Chen et al. 2013).
Equation: GLUT3 gene (SLC2A3) + MECP2:p-S133-CREB1 → MECP2:p-S133-CREB1:SLC2A3 gene
Compartment: nucleoplasm
Where:
  MECP2:p-S133-CREB1 = complex of MECP2, phospho-CREB dimer
  phospho-CREB dimer = complex of 2 p-S133-CREB1
  p-S133-CREB1: with O-phospho-L-serine at 133
  MECP2:p-S133-CREB1:SLC2A3 gene = complex of GLUT3 gene (SLC2A3), MECP2:p-S133-CREB1
References, PMID: 23493374
Follows, from another pathway: MECP2 binds CREB1
Next: step 24

Step 24. SLC2A3 gene expression is stimulated by MECP2:CREB1 complex
Based on studies in mice, transcription of the SLC2A3 (GLUT3) gene, encoding solute carrier family 2, facilitated glucose transporter member 3, is directly stimulated by the complex of MECP2 and CREB1. In the mouse brain, expression of the Slc2a3 gene is developmentally regulated, peaking at postnatal day 14, which correlates with hypermethylation of the 5' flanking region CpG island (Chen et al. 2013).
Equation: GLUT3 gene (SLC2A3) [nucleoplasm] → SLC2A3 [plasma membrane]
Activated by: MECP2:p-S133-CREB1:SLC2A3 gene [nucleoplasm] (active unit: MECP2:p-S133-CREB1)
References, PMID: 23493374

Step 25. MECP2 binds FKBP5 gene promoter
Based on studies in mice, MECP2 binds the methylated promoter region of the FKBP5 gene, encoding peptidyl-prolyl cis-trans isomerase involved in trafficking of glucocorticoid receptors (Nuber et al. 2005, Urdinguio et al. 2008).
Equation: MECP2 + FKBP5 gene → MECP2:FKBP5 gene
Compartment: nucleoplasm
Where:
  MECP2:FKBP5 gene = complex of MECP2, FKBP5 gene
References, PMID: 18989361, 16002417
Next: step 26

Step 26. FKBP5 gene expression is inhibited by MECP2
Based on studies in mice, MECP2 directly inhibits transcription of the FKBP5 gene, encoding peptidyl-prolyl cis-trans isomerase involved in trafficking of glucocorticoid receptors. Fkbp5 level is increased in Mecp2 null mice (Nuber et al. 2005, Urdinguio et al. 2008).
Equation: FKBP5 gene [nucleoplasm] → FKBP5 [cytosol]
Inhibited by: MECP2:FKBP5 gene [nucleoplasm] (active unit: MECP2)
References, PMID: 18989361, 16002417

Genes (18): CREB1, FKBP5, GPRIN1, GRIA2, GRIN2A, GRIN2B, HDAC1, HDAC2, MECP2, MET, NOTCH1, OPRK1, OPRM1, PTPN1, PTPN4, SIN3A, SLC2A3, TRPC3

These steps make up the pathway: MECP2 regulates neuronal receptors and channels
Reactome R-HSA-9022699

Part of: Transcriptional Regulation by MECP2

Receptors directly transcriptionally regulated by MECP2 include glutamate receptor GRIA2 (Qiu et al. 2012), NMDA receptor subunits GRIN2A (Durand et al. 2012) and GRIN2B (Lee et al. 2008), opioid receptors OPRK1 (Chahrour et al. 2008) and OPRM1 (Hwang et al. 2009, Hwang et al. 2010, Samaco et al. 2012), GPRIN1 (Chahrour et al. 2008), MET (Plummer et al. 2013), and NOTCH1 (Li et al. 2014). Channels/transporters regulated by MECP2 include TRPC3 (Li et al. 2012) and SLC2A3 (Chen et al. 2013). MECP2 also regulates transcription of FKBP5, involved in trafficking of glucocorticoid receptors (Nuber et al. 2005, Urdinguio et al. 2008) and is implicated in regulation of expression of SEMA3F (semaphorin 3F) in mouse olfactory neurons (Degano et al. 2009). In zebrafish, Mecp2 is implicated in sensory axon guidance by direct stimulation of transcription of Sema5b and Robo2 (Leong et al. 2015). MECP2 may indirectly regulate signaling by neuronal receptor tyrosine kinases by regulating transcription of protein tyrosine phosphatases, PTPN1 (Krishnan et al. 2015) and PTPN4 (Williamson et al. 2015).
References, PMID: 20385708, 25424712, 18989361, 26733807, 22262897, 16002417, 23493374, 19628041, 19602036, 23259945, 25420914, 24150225, 18511691, 23027959, 22231481, 26214522, 18952054